Type: chemical
Organism: Homo sapiens

Targets:
1. [this chemical] down-regulates PTCH1 by chemical inhibition. PMID 17970037

Regulator: Yellow AB
Identifier: CHEBI:82554